Regulon: UxuR2 regulon
Organism: Rhizobium etli CFN 42
Source: RegPrecise 3
Regulator type: Transcription factor
Size: 5 genes in 1 operons
Method: comparative genomics reconstruction; positions are relative to the first gene's start codon
Biological process: Galacturonate utilization
Regulator family: GntR/Others
Regulator locus tag: RHE_PF00067
Regulog: UxuR2 - Rhizobiales

Regulated operons:
- uxuR2-dctP-dctQ-dctM-idnD2. Site: GAATTGGTCAGGCCAGTTG at -61 (score 5.7). Genes: uxuR2 (RHE_PF00067): Predicted transcriptional regulator for glucuronate/galacturonate utilization, GntR family; dctP (RHE_PF00068): TRAP-type transport system, periplasmic component, predicted N-acetylneuraminate-binding protein; dctQ (RHE_PF00069): TRAP-type C4-dicarboxylate transport system, small permease component; dctM (RHE_PF00070): TRAP-type transport system, large permease component, predicted N-acetylneuraminate transporter; idnD2 (RHE_PF00071): zinc-binding dehydrogenase similar to L-idonate 5-dehydrogenase.
